Relb (MGI:MGI:103289)
Organism: Mus musculus
Type: Gene Ontology causal activity model

Annotated activities:
- Relb has DNA binding [PMID 15944286]
- Relb has DNA-binding transcription factor activity; part of non-canonical NF-kappaB signal transduction (occurs in T cell) [PMID 23583643, PMID 30037996]
- Relb acts causally upstream of or within T-helper 1 type immune response [PMID 7845467]
- Relb acts causally upstream of or within antigen processing and presentation [PMID 7845467]
- Relb acts causally upstream of or within T-helper 1 cell differentiation (results in acquisition of features of T-helper 1 cell) [PMID 16081776]
- Relb acts causally upstream of or within myeloid dendritic cell differentiation [PMID 14499111]
- Relb has protein binding; occurs in thymocyte [PMID 11931770]
- Relb has protein binding; input Nfkbid; occurs in thymocyte [PMID 11931770]
Other statements:
- Relb (located in cytosol (part of thymocyte)) [PMID 11931770]
- Relb (located in nucleus (part of T cell)) [PMID 21874024]
- Relb (located in nucleus (part of thymocyte)) [PMID 11931770]